Caption: The pathway emerges from the common substrate ent- kaurenoic acid that also gives rise to gibberellin biosynthetic route.
Paper: Agrobacterium Mediated Transient Gene Silencing (AMTS) in Stevia rebaudiana: Insights into Steviol Glycoside Biosynthesis Pathway. Praveen Guleria, et al. PLoS One. 2013;8(9):e74731. PMC3762721, F1
Pathway figure: Agrobacterium Mediated Transient Gene Silencing (AMTS) in Stevia rebaudiana: Insights into Steviol Glycoside Biosynthesis Pathway
